CG18609, CG18609 gene product from transcript CG18609-RA (Drosophila melanogaster)
============================================================

Lipid-related gene in the LIPID MAPS Proteome Database (LMP008902). Gene ID 37158. UniProt Q6NN18.

Synonyms: CT42569; Dmel\CG18609
Map Location: 55E11-55E11
Catalytic Activity: A very-long-chain acyl-CoA + malonyl-CoA = CoA + a very-long-chain 3-oxoacyl-CoA + CO(2).
Similarity: Belongs to the ELO family.
GO function: fatty acid elongase activity (ISS)
GO process: fatty acid elongation (ISS)
GO component: integral component of membrane (IEA)
Domains: ELO family